Caption: Hypothetical early pathway (thick black arrows) to MTM (1) and shunt pathways (open and dotted arrows) to 4 and 5 with the concluded hypothetical new roles of oxygenases MtmOI, MtmOII, and MtmOIII, as well as ketoreductase MtmTII. The structural formula of 4 shows the carbon enrichments after feeding MtmOII−-mutant S. argillaceus M7OII with [1,2-13C2]acetate.
Paper: Premithramycinone G, an Early Shunt Product of the Mithramycin Biosynthetic Pathway Accumulated upon Inactivation of Oxygenase MtmOII. Mohamed S. Abdelfattah, et al. Angew Chem Int Ed Engl. ;45(34):5685-5689. PMC4480643, S3
Pathway figure: Hypothetical early pathway (thick black arrows) to MTM (1) and shunt pathways (open and dotted arrows) to 4 and 5 with the concluded hypothetical new roles of oxygenases MtmOI, MtmOII, and MtmOIII, as well as ketoreductase MtmTII
